Glycan: (Gal)2 (GalNAc)3 (Glc)1 (GlcNAc)2 (Man)1
KEGG glycan G04673

Properties:
  Mass: 1682.6
  Composition: (Gal)2 (GalNAc)3 (Glc)1 (GlcNAc)2 (Man)1

Cross-references:
  CCSD
  GlyTouCan: G25288GJ
  JCGGDB: JCGG-STR011121
